Organism: Vibrio parahaemolyticus serotype O3:K6 (strain RIMD 2210633)

Sub-pathway: glycine from L-serine
Step 1 of 1: Serine hydroxymethyltransferase 1, gene glyA1 (VP0715), UniProt Q87RR2, EC 2.1.2.1
  (6R)-5,10-methylene-5,6,7,8-tetrahydrofolate + glycine + H2O = (6S)-5,6,7,8-tetrahydrofolate + L-serine [RHEA:15481]
  Cofactors: pyridoxal 5'-phosphate
  Location: Cytoplasm
  Function: Catalyzes the reversible interconversion of serine and glycine with tetrahydrofolate (THF) serving as the one-carbon carrier. This reaction serves as the major source of one-carbon groups required for the biosynthesis of purines, thymidylate, methionine, and other important biomolecules. Also exhibits THF-independent aldolase activity toward beta-hydroxyamino acids, producing glycine and aldehydes, via a retro-aldol mechanism.
  Evidence for the pathway: by sequence model
Step 1 of 1: Serine hydroxymethyltransferase 2, gene glyA2 (VPA0803), UniProt Q87I03, EC 2.1.2.1
  (6R)-5,10-methylene-5,6,7,8-tetrahydrofolate + glycine + H2O = (6S)-5,6,7,8-tetrahydrofolate + L-serine [RHEA:15481]
  Cofactors: pyridoxal 5'-phosphate
  Location: Cytoplasm
  Function: Catalyzes the reversible interconversion of serine and glycine with tetrahydrofolate (THF) serving as the one-carbon carrier. This reaction serves as the major source of one-carbon groups required for the biosynthesis of purines, thymidylate, methionine, and other important biomolecules. Also exhibits THF-independent aldolase activity toward beta-hydroxyamino acids, producing glycine and aldehydes, via a retro-aldol mechanism.
  Evidence for the pathway: by sequence model

Pathway: glycine biosynthesis (amino-acid biosynthesis) in Vibrio parahaemolyticus serotype O3:K6 (strain RIMD 2210633).
